TYR deficiency
KEGG variant 7299v1, Homo sapiens
Type: Loss of function
Gene: TYR  tyrosinase

## Variations
* mutations; OmimVar: 606933

## Networks
* Dopamine and serotonin metabolism (nt06028)

## Diseases
* Oculocutaneous albinism (H00168)

## References
* Tomita Y et al. Human oculocutaneous albinism caused by single base insertion in the tyrosinase gene. Biochem Biophys Res Commun 164:990-6 (1989) PMID:2511845
